iYS1720: Methylglyoxal Metabolism
Organism: Salmonella pan-reactome
8 reactions and 8 genes.

1. Aminoacetone:oxygen oxidoreductase(deaminating)(flavin-containing) (AACTOOR), EC 1.4.3.4, 1.4.3.21, 1.4.3.6
   Aminoacetone + H2O + O2 → Hydrogen peroxide + Methylglyoxal + Ammonium  (cytosol)
   Rhea 28187, 28189; KEGG R02529; MetaNetX MNXR95149

2. Glyoxalase III (GLYOX3), EC 4.2.1.130
   H2O + Methylglyoxal → H+ + D-Lactate  (cytosol)
   Rhea 27757, 27755; KEGG R09796; MetaNetX MNXR100354

3. D-Lactaldehyde:NAD+ 1-oxidoreductase (LALDO2x), EC 1.1.1.79, 1.1.1.78
   H+ + Methylglyoxal + NADH → D-Lactaldehyde + NAD+  (cytosol)
   Genes: GldA
   Rhea 24531, 24529; KEGG R02527; MetaNetX MNXR101008

4. Lacaldehyde reductase (R-propane-1,2-diol forming) (LCARR), EC 1.1.1.77
   H+ + D-Lactaldehyde + NADH ⇌ (R)-Propane-1,2-diol + NAD+  (cytosol)
   Rhea 23872, 23874; KEGG R03080; MetaNetX MNXR95713

5. Lactoylglutathione lyase (LGTHL), EC 4.4.1.5
   Reduced glutathione + Methylglyoxal → (R)-S-Lactoylglutathione  (cytosol)
   Genes: GloA or YaeR
   Rhea 19071, 19072; KEGG R02530; MetaNetX MNXR100355

6. Hydroxyacylglutathione hydrolase (GLYOX), EC 3.1.2.6
   H2O + (R)-S-Lactoylglutathione → Reduced glutathione + H+ + D-Lactate  (cytosol)
   Genes: GloB
   Rhea 25246, 25247; KEGG R01736; MetaNetX MNXR100353

7. Aldose reductase (methylglyoxal) (ALR2), EC 1.1.1.-
   H+ + Methylglyoxal + NADPH → Acetol cytosol + NADP+  (cytosol)
   Genes: YqhE or YafB or None
   Rhea 27986, 27988; KEGG R02528; MetaNetX MNXR95788

8. Methylglyoxal synthase (MGSA), EC 4.2.3.3
   Dihydroxyacetone phosphate → Methylglyoxal + Phosphate  (cytosol)
   Genes: MgsA
   Rhea 17939, 17938; KEGG R01016; MetaNetX MNXR101551

Genes: GloB, GldA, GloA, YaeR, MgsA, YqhE, YafB, None